Caption: A general schematic representation of epigenetic modifications that are crucial for NA‐induced enhancement of LTP maintenance. β‐Adrenergic receptor activation by NA, along with depolarization‐triggered activation of NMDA and AMPA receptors, promote epigenetic modifications in the nucleus. These include DNA methylation by DNA methyltransferases, histone H3 acetylation by histone acetyltransferases such as CBP/p300 (not shown) and histone H3 phosphorylation. The latter was mediated by Aurora kinase‐B (not shown), but other histone kinases may also be involved. The cytosolic signalling cascades that link β‐adrenergic receptors to the nucleus are not clearly defined. They may include the ERK/MSK pathway. Plasticity‐related proteins would ultimately be synthesized in the cytosol following epigenetic modification of transcriptional activity. The mRNAs that are produced, as well as the proteins that contribute to boosting maintenance of LTP, remain to be identified.
Paper: Noradrenaline goes nuclear: epigenetic modifications during long‐lasting synaptic potentiation triggered by activation of β‐adrenergic receptors. Sabyasachi Maity, et al. J Physiol. 2016 Feb 15;594(4):863-881. PMC4753274, F8
Pathway figure: Noradrenaline goes nuclear: epigenetic modifications during long‐lasting synaptic potentiation triggered by activation of B‐adrenergic receptors
